MNXR164026: reaction in the MetaNetX namespace

Reaction: GDP + trans,octacis-decaprenylphospho-beta-D-mannose = GDP-alpha-D-mannose + trans,octa-cis-decaprenyl phosphate
Mass and charge balanced.
Compounds:
- GDP (MNXM1103285; chebi:58189), C10H12N5O11P2, charge -3, SMILES NC1=NC2=C(N=CN2[C@@H]2O[C@H](COP(=O)([O-])OP(=O)([O-])[O-])[C@@H](O)[C@H]2O)C(=O)N1
- trans,octacis-decaprenylphospho-beta-D-mannose (MNXM1369515; metacycM:BETA-D-MANNOSYLPHOSPHODECAPRENOL), C56H92O9P, charge -1, SMILES CC(C)=CCC/C(C)=C/CC/C(C)=C\CC/C(C)=C\CC/C(C)=C\CC/C(C)=C\CC/C(C)=C\CC/C(C)=C\CC/C(C)=C\CC/C(C)=C\COP(=O)([O-])O[C@@H]1O[C@H](CO)[C@@H](O)[C@H](O)[C@@H]1O
- GDP-alpha-D-mannose (MNXM1104188; chebi:57527), C16H23N5O16P2, charge -2, SMILES NC1=NC2=C(N=CN2[C@@H]2O[C@H](COP(=O)([O-])OP(=O)([O-])O[C@H]3O[C@H](CO)[C@@H](O)[C@H](O)[C@@H]3O)[C@@H](O)[C@H]2O)C(=O)N1
- trans,octa-cis-decaprenyl phosphate (MNXM1371455; chebi:65079), C50H81O4P, charge -2, SMILES CC(C)=CCC/C(C)=C/CC/C(C)=C\CC/C(C)=C\CC/C(C)=C\CC/C(C)=C\CC/C(C)=C\CC/C(C)=C\CC/C(C)=C\CC/C(C)=C\COP(=O)([O-])[O-]
EC numbers: 2.4.1.M22

The same reaction in each source database:
- MetaCyc RXN-18684: trans,octacis-decaprenyl phosphate + GDP-alpha-D-mannose => trans,octacis-decaprenylphospho-beta-D-mannose + GDP
- ModelSEED rxn43812: H+ + GDP-mannose + Decaprenol phosphate = GDP + beta-D-Mannosylphosphodecaprenol
